Type: complex
Organism: Homo sapiens

Targets:
1. [this complex] up-regulates the quantity of N-acetyl-beta-D-glucosaminyl-(1->4)-[hyaluronate] (small molecule) by chemical modification. PMID 25795779
2. [this complex] up-regulates the quantity of UDP(3-) (small molecule) by chemical modification. PMID 25795779
3. [this complex] down-regulates the quantity of UDP-N-acetyl-alpha-D-glucosamine(2-) (small molecule) by chemical modification. PMID 25795779
4. [this complex] down-regulates the quantity of hyaluronate (small molecule) by chemical modification. PMID 25795779

Regulator: HAS1-HAS2 hyaluronan biosynthesis complex
Identifier: SIGNOR-C698
Members: HAS1, HAS2